# Roxifiban acetate (USAN)
KEGG drug D05772

Properties:
  Formula: C21H29N5O6. C2H4O2
  Exact mass: 507.2329
  Mol weight: 507.54

Efficacy:
  Antithrombotic, Platelet aggregation inhibitor, Glycoprotein IIb/IIIa receptor antagonist

Targets:
  ITGA2B/ITGB3

Pathways of the targets:
  Platelet activation (hsa04611)
  Hematopoietic cell lineage (hsa04640)

Class:
  Blood modifier agent
  DG01811  Fibrinogen receptor antagonist

Classification:
  Drug groups > Blood modifier agent > DG01811  Fibrinogen receptor antagonist
  Target-based classification of drugs > Cell surface molecules and ligands > Cell adhesion molecules: other families > Integrins > ITGA2B/ITGB3

Comment:
  Fibrinogen receptor antagonist

Cross-references:
  CAS: 176022-59-6
  PubChem: 47207433
  LigandBox: D05772
